RNF115 (Homo sapiens): relations recorded in Comparative Toxicogenomics Database
Gene-to-gene relations here were derived automatically, often by joining two papers through a shared chemical. They need not mean that one gene acts on the other.

RNF115 has its expression controlled by INS [PMID 28628672].
RNF115 is affected by (-)-epigallocatechin 3-gallate [PMID 22079256]; 17beta-estradiol [PMID 22574217]; 3-isobutyl-1-methyl-7H-xanthine [PMID 28628672]; N(alpha)-methyl-L-tryptophan [PMID 31054353]; aflatoxin B1 [PMID 27153756]; all-trans-retinoic acid [PMID 15498508]; aristolochic acid A [PMID 33212167]; atrazine [PMID 22378314]; benzo[a]pyrene diol epoxide I [PMID 19150397]; bisphenol F [PMID 28628672]; butan-1-ol [PMID 29432896]; chromium(6+) [PMID 30690063]; cobalt dichloride [PMID 19376846]; copper(II) sulfate [PMID 19549813]; cyclosporin A [PMID 25562108]; dexamethasone [PMID 28628672]; diethylstilbestrol [PMID 36621641]; doxorubicin [PMID 29803840]; indometacin [PMID 28628672]; ketoconazole [PMID 36621641]; methyl methanesulfonate [PMID 23649840]; potassium chromate [PMID 22079256, 22714537]; sunitinib [PMID 31533062]; tamibarotene [PMID 15498508]; temozolomide [PMID 31758290].
RNF115 is affected by testosterone [PMID 33359661]; valproic acid [PMID 23179753, 25979313].